Pathway: thiamine diphosphate biosynthesis
Organism: Deinococcus geothermalis (strain DSM 11300 / CIP 105573 / AG-3a)

Class: Cofactor biosynthesis

Member: Phosphomethylpyrimidine synthase, gene thiC (Dgeo_1924), UniProt Q1IX15, EC 4.1.99.17
  5-amino-1-(5-phospho-beta-D-ribosyl)imidazole + S-adenosyl-L-methionine = 4-amino-2-methyl-5-(phosphooxymethyl)pyrimidine + CO + 5'-deoxyadenosine + formate + L-methionine + 3 H(+) [RHEA:24840]
  Cofactors: [4Fe-4S] cluster
  Evidence for the pathway: by sequence model
Member: Thiazole synthase, gene thiG (Dgeo_1921), UniProt Q1IX18, EC 2.8.1.10
  [ThiS sulfur-carrier protein]-C-terminal-Gly-aminoethanethioate + 2-iminoacetate + 1-deoxy-D-xylulose 5-phosphate = [ThiS sulfur-carrier protein]-C-terminal Gly-Gly + 2-[(2R,5Z)-2-carboxy-4-methylthiazol-5(2H)-ylidene]ethyl phosphate + 2 H2O + H(+) [RHEA:26297]
  Location: Cytoplasm
  Function: Catalyzes the rearrangement of 1-deoxy-D-xylulose 5-phosphate (DXP) to produce the thiazole phosphate moiety of thiamine. Sulfur is provided by the thiocarboxylate moiety of the carrier protein ThiS. In vitro, sulfur can be provided by H(2)S.
  Evidence for the pathway: by sequence model

Sub-pathway: thiamine phosphate from 4-amino-2-methyl-5-diphosphomethylpyrimidine and 4-methyl-5-(2-phosphoethyl)-thiazole
Step 1 of 1: Thiamine-phosphate synthase, gene thiE (Dgeo_1923), UniProt Q1IX16, EC 2.5.1.3
  2-[(2R,5Z)-2-carboxy-4-methylthiazol-5(2H)-ylidene]ethyl phosphate + 4-amino-2-methyl-5-(diphosphooxymethyl)pyrimidine + 2 H(+) = thiamine phosphate + CO2 + diphosphate [RHEA:47844]
  2-(2-carboxy-4-methylthiazol-5-yl)ethyl phosphate + 4-amino-2-methyl-5-(diphosphooxymethyl)pyrimidine + 2 H(+) = thiamine phosphate + CO2 + diphosphate [RHEA:47848]
  4-methyl-5-(2-phosphooxyethyl)-thiazole + 4-amino-2-methyl-5-(diphosphooxymethyl)pyrimidine + H(+) = thiamine phosphate + diphosphate [RHEA:22328]
  Cofactors: Mg(2+)
  Function: Condenses 4-methyl-5-(beta-hydroxyethyl)thiazole monophosphate (THZ-P) and 2-methyl-4-amino-5-hydroxymethyl pyrimidine pyrophosphate (HMP-PP) to form thiamine monophosphate (TMP).
  Evidence for the pathway: by sequence model
